# ADA-DPP4 complex

Organism: Homo sapiens
Source: CORUM
Cell line: kidney
Purification: molecular sieving
Reference: PMID 893413

Subunits (2):
- ADA (adenosine deaminase): Adenosine deaminase
- DPP4 (dipeptidyl peptidase 4): Dipeptidyl peptidase 4

Functions: adenosine deaminase activity; adenosine catabolic process
